Regulon: ScrR regulon
Species: Staphylococcus capitis SK14
Database: RegPrecise 3
Biological process: Sucrose utilization
Effector: Sucrose-6-phosphate
Regulator family: LacI
Regulator locus tag: STACA0001_2124
Regulog: ScrR - Staphylococcaceae
Regulator type: Transcription factor
Regulation mode: repressor
Size: 3 genes in 2 operons
Method: comparative genomics reconstruction; positions are relative to the first gene's start codon

Regulated operons:
- scrB-scrK. Site: ATTTGGAACCGATACCACTA at -207 (score 5.8). Genes: scrB (STACA0001_2125): sucrose-6-phosphate hydrolase; scrK (STACA0001_2126): fructokinase.
- scrA. Sites: TCTTGGAACCGGTTACAATA at -65 (score 5.9); AAATGGAACCGGTTTCTAAA at -36 (score 5.2). Genes: scrA (STACA0001_1097): PTS system sucrose-specific IIBC component.
